A drug group

[Class]
  Cardiovascular agent

This drug group is Nitrovasodilator.
KEGG drug group DG01657

[Members]
  D00515  Nitroglycerin (JP17/USP)  <JP/US>
  D01721  Pentaerythritol tetranitrate (JAN); Pentaerithrityl tetranitrate (INN)
  D05627  Propatyl nitrate (USAN); Propatylnitrate (INN)
  Isosorbide nitrate
  D00516  Isosorbide dinitrate (JP17/USP/INN)  <JP/US>
  D00630  Isosorbide mononitrate (JP17/USP/INN)  <JP/US>
  D04051  Erythrityl tetranitrate (USAN); Eritrityl tetranitrate (INN)
  D01810  Nicorandil (JP17/USAN/INN)  <JP>
  D00517  Amyl nitrite (JP17/USP)  <JP>
  D01756  Trolnitrate phosphate (JAN)
  D03553  Clonitrate (USAN/INN)
  D05430  Pentrinitrol (USAN)
